MNXR175760: RXN-10245.c

Reaction: 2-hydroxy-5-chloromuconate = (3Z)-2-chloro-5-oxohex-3-enedioate
Mass and charge balanced.
Compounds:
- 2-hydroxy-5-chloromuconate (MNXM1369713; seedM:cpd25590), C6H3ClO5, charge -2, SMILES O=C([O-])C(=O)C=CC(Cl)C(=O)[O-]
- (3Z)-2-chloro-5-oxohex-3-enedioate (MNXM722934; metacycM:CPD-11019), C6H3ClO5, charge -2, SMILES O=C([O-])C(=O)/C=C\C(Cl)C(=O)[O-]

The same reaction in each source database:
- ModelSEED rxn20887 (RXN-10245.c): 2-hydroxy-5-chloromuconate = 2-oxopent-5-chloro-3-enoate
